Reaction: 3-cyano-L-alanine (MNXM1105116) + hydrogen sulfide (MNXM1366460) + ADP (MNXM40333) = hydrogen cyanide (MNXM727657) + cysteine (MNXM738067)
Not balanced or not checked.

The same reaction in each source database:
- ModelSEED: HCN + Cysteine = ADP + H2S + L-3-Cyanoalanine

Names: Cysteine hydrogen-sulfide-lyase (adding HCN); R02846_c; L-3-cyanoalanine synthase
EC numbers: 4.4.1.9 (L-3-cyanoalanine synthase)
Source identifiers: ModelSEED rxn31670
MetaNetX MNXR179982
